GCC2
Organism: Homo sapiens
Identifier: Q8IWJ2
Protein name: GRIP and coiled-coil domain-containing protein 2

Regulation collected from pathway and interaction resources:
RAB9A (Ras-related protein Rab-9A) activates GCC2 [SIGNOR; PMID 18195106]
AR (Androgen receptor) regulates transcription of GCC2 [HTRIdb; PMID 20610535]
FOXO3 (Forkhead box protein O3) induces transcription of GCC2 [TFactS; PMID 18239069]
Binding partners, no direction known: GCC2 [HINT, HPRD, Lit-BM-17; PMID 18243103, 15654769]; RAB6A [HINT, IntAct, Lit-BM-17; PMID 18243103]

Intercellular roles and location: intracellular